Causal activity model. Organism: Mus musculus.

1. activity of Cfap119 [PMID 37601242]
   occurs in: testis [PMID 37601242]

2. activity of Cfap119 [PMID 37601242]
   is causally upstream of or within sperm flagellum assembly [PMID 37601242]

3. activity of Cfap119 [PMID 37601242]
   occurs in: axoneme [PMID 37601242]

4. activity of Cfap119 [PMID 37601242]
   occurs in: sperm [PMID 37601242]

5. activity of Cfap119 [PMID 37601242]
   is causally upstream of or within single fertilization [PMID 37601242]

6. activity of Cabcoco1 [PMID 37601242]
   is causally upstream of or within sperm flagellum assembly [PMID 37601242]

7. activity of Cfap119 [PMID 37601242]
   is causally upstream of or within step 8 (gene expression) [PMID 37601242]

8. gene expression
   input: Cabcoco1 [PMID 37601242]

9. protein binding, enabled by Cfap119 [PMID 37601242]

10. protein binding, enabled by Cabcoco1 [PMID 37601242]

11. protein binding, enabled by Rsph1 [PMID 37601242]
Other statements:
- Cfap119 (part of radial spoke) [PMID 37601242]

Gene products: Cabcoco1, Cfap119, Rsph1

Model: Cabcoco1, Cfap119 mouse PMID:37601242